Oxaliplatin (part 2 of 2)
Homo sapiens, Comparative Toxicogenomics Database, MeSH D000077150

- YWHAH protein results in decreased susceptibility to Oxaliplatin (PMID 30572915)
- ZNF671 protein results in increased susceptibility to Oxaliplatin (PMID 36436566)

Effects on cell and tissue processes:
- Melatonin inhibits the reaction [Oxaliplatin results in increased apoptotic DNA fragmentation], in Kidney, Cell Line (PMID 20626587)
- Oxaliplatin results in increased apoptotic DNA fragmentation, in Kidney, Cell Line (PMID 20626587)
- Oxaliplatin results in increased apoptotic nuclear changes, in Neural Stem Cells, Cell Line, Tumor (PMID 26124276)
- 2-(4-morpholinyl)-8-phenyl-4H-1-benzopyran-4-one inhibits the reaction [Oxaliplatin results in increased apoptotic process], in HT29 Cells (PMID 18789402)
- benzoylcarbonyl-aspartyl-glutamyl-valyl-aspartyl-fluoromethyl ketone inhibits the reaction [[Oxaliplatin co-treated with Ursodeoxycholic Acid] results in increased apoptotic process], in Hep G2 Cells (PMID 19728331)
- benzyloxycarbonyl-isoleucyl-glutamyl-threonyl-aspartic acid fluoromethyl ketone inhibits the reaction [[Oxaliplatin co-treated with Ursodeoxycholic Acid] results in increased apoptotic process], in Hep G2 Cells (PMID 19728331)
- benzyloxycarbonyl-leucyl-glutamyl-histidyl-aspartic acid fluoromethyl ketone affects the reaction [[Oxaliplatin co-treated with Ursodeoxycholic Acid] results in increased apoptotic process], in Hep G2 Cells (PMID 19728331)
- CCAT1 affects the reaction [MYBL2 protein inhibits the reaction [Oxaliplatin results in increased apoptotic process]], in Colon, Cell Line, Tumor (PMID 36812959)
- CCAT1 affects the reaction [Oxaliplatin results in increased apoptotic process], in Colon, Cell Line, Tumor (PMID 36812959)
- Gefitinib promotes the reaction [Oxaliplatin results in increased apoptotic process], in Colon, Cell Line, Tumor (PMID 12906920)
- Gefitinib promotes the reaction [Oxaliplatin results in increased apoptotic process], in HT29 Cells (PMID 13680161)
- Lipopolysaccharides inhibits the reaction [Oxaliplatin results in increased apoptotic process], in HT29 Cells (PMID 18789402)
- MCL1 protein inhibits the reaction [Oxaliplatin results in increased apoptotic process], in Kidney, Cell Line (PMID 20626587)
- Melatonin inhibits the reaction [Oxaliplatin results in increased apoptotic process], in Kidney, Cell Line (PMID 20626587)
- MYBL2 protein inhibits the reaction [Oxaliplatin results in increased apoptotic process], in Colon, Cell Line, Tumor (PMID 36812959)
- [Oxaliplatin co-treated with Arsenic] results in increased apoptotic process, in Caco-2 Cells (PMID 36861143)
- [Oxaliplatin co-treated with taurohyodeoxycholic acid] results in increased apoptotic process, in Hep G2 Cells (PMID 19728331)
- [Oxaliplatin co-treated with Ursodeoxycholic Acid] results in increased apoptotic process, in Hep G2 Cells (PMID 19728331)
- [Oxaliplatin co-treated with ursodoxicoltaurine] results in increased apoptotic process, in Hep G2 Cells (PMID 19728331)
- Oxaliplatin results in increased apoptotic process, in Colon, Cell Line, Tumor (PMID 12906920, 36436566, 36812959)
- Oxaliplatin results in increased apoptotic process, in HT29 Cells (PMID 13680161, 19728331)
- Oxaliplatin results in increased apoptotic process, in HCT116 Cells (PMID 19728331)
- Oxaliplatin results in increased apoptotic process, in Kidney, Cell Line (PMID 20626587)
- Oxaliplatin results in increased apoptotic process, in Hep G2 Cells (PMID 36812960)
- Oxaliplatin results in increased apoptotic process, in Liver, Cell Line, Tumor (PMID 36812960)
- pifithrin inhibits the reaction [[Oxaliplatin co-treated with Ursodeoxycholic Acid] results in increased apoptotic process], in Hep G2 Cells (PMID 19728331)
- pyrrolidine dithiocarbamic acid inhibits the reaction [Oxaliplatin results in increased apoptotic process], in HT29 Cells (PMID 18789402)
- Sirolimus inhibits the reaction [Lipopolysaccharides inhibits the reaction [Oxaliplatin results in increased apoptotic process]], in HT29 Cells (PMID 18789402)
- SOCS3 protein inhibits the reaction [MYBL2 protein inhibits the reaction [Oxaliplatin results in increased apoptotic process]], in Colon, Cell Line, Tumor (PMID 36812959)
- TP53 mutant form inhibits the reaction [[Oxaliplatin co-treated with Ursodeoxycholic Acid] results in increased apoptotic process], in Hep G2 Cells (PMID 19728331)
- ZNF671 protein promotes the reaction [Oxaliplatin results in increased apoptotic process], in Colon, Cell Line, Tumor (PMID 36436566)
- [ZNF671 protein results in increased susceptibility to Oxaliplatin] which results in increased apoptotic process, in Colon, Cell Line, Tumor (PMID 36436566)
- Bortezomib affects the reaction [Oxaliplatin results in increased cell death], in Ovary, Cell Line, Tumor (PMID 24209693)
- Bortezomib promotes the reaction [Oxaliplatin results in increased cell death], in Ovary, Cell Line, Tumor (PMID 24209693)
- Oxaliplatin affects the reaction [Bortezomib results in increased cell death], in Ovary, Cell Line, Tumor (PMID 24209693)
- Oxaliplatin promotes the reaction [Bortezomib results in increased cell death], in Ovary, Cell Line, Tumor (PMID 24209693)
- Oxaliplatin promotes the reaction [Niclosamide results in increased cell death], in Caco-2 Cells (PMID 21531761)
- Oxaliplatin results in increased cell death, in Stomach, Cell Line, Tumor (PMID 23933386)
- Oxaliplatin results in increased cell death, in Ovary, Cell Line, Tumor (PMID 24209693)
- Oxaliplatin results in increased cell death, in HEK293 Cells (PMID 19172157)
- SLC47A1 protein polymorphism promotes the reaction [Oxaliplatin results in increased cell death], in HEK293 Cells (PMID 19172157)
- SLC47A1 protein promotes the reaction [Oxaliplatin results in increased cell death], in HEK293 Cells (PMID 19172157)
- Oxaliplatin results in decreased cell growth, in HT29 Cells (PMID 30254294)
- [N-(4-methoxybenzyl)-N'-(5-nitro-1,3-thiazol-2-yl)urea co-treated with Oxaliplatin] results in decreased cell population proliferation, in Stomach, Cell Line, Tumor (PMID 19764996)
- [Oxaliplatin co-treated with Niclosamide] results in decreased cell population proliferation, in Caco-2 Cells (PMID 21531761)
- Oxaliplatin results in decreased cell population proliferation, in HT29 Cells (PMID 13680161)
- Oxaliplatin results in decreased cell population proliferation, in Intestine, Large, Cell Line, Tumor (PMID 19956878)
- Oxaliplatin results in decreased cell population proliferation, in Cervix Uteri, Cell Line, Tumor (PMID 25801007)
- Oxaliplatin results in decreased cell population proliferation, in HCT116 Cells (PMID 21531761)
- Oxaliplatin results in decreased cell population proliferation, in Caco-2 Cells (PMID 21531761)
- Oxaliplatin results in decreased cell population proliferation, in Colon, Tumor Cells, Cultured (PMID 21531761)
- Oxaliplatin results in decreased cell population proliferation, in Hep G2 Cells (PMID 36812960)
- Oxaliplatin results in decreased cell population proliferation, in Liver, Cell Line, Tumor (PMID 36812960)
- Oxaliplatin results in increased cell population proliferation, in Colon, Cell Line, Tumor (PMID 26656794)
- Rimonabant promotes the reaction [Oxaliplatin results in decreased cell population proliferation], in Intestine, Large, Cell Line, Tumor (PMID 19956878)
- [SB 239063 co-treated with Oxaliplatin] results in decreased cell population proliferation, in Stomach, Cell Line, Tumor (PMID 19764996)
- [Sirolimus co-treated with Oxaliplatin] results in decreased cell population proliferation, in Stomach, Cell Line, Tumor (PMID 19764996)
- [27-hydroxycholesterol results in decreased susceptibility to Oxaliplatin] inhibits the reaction [Oxaliplatin results in decreased cellular metabolic process], in Hep G2 Cells (PMID 33880675)
- CCAT1 affects the reaction [MYBL2 protein inhibits the reaction [Oxaliplatin results in decreased cellular metabolic process]], in Colon, Cell Line, Tumor (PMID 36812959)
- CCAT1 affects the reaction [[MYBL2 protein results in decreased susceptibility to Oxaliplatin] which results in increased cellular metabolic process], in Colon, Cell Line, Tumor (PMID 36812959)
- CCAT1 affects the reaction [Oxaliplatin results in decreased cellular metabolic process], in Colon, Cell Line, Tumor (PMID 36812959)
- HSPA9 protein affects the reaction [[27-hydroxycholesterol results in decreased susceptibility to Oxaliplatin] inhibits the reaction [Oxaliplatin results in decreased cellular metabolic process]], in Hep G2 Cells (PMID 33880675)
- Lithium Chloride inhibits the reaction [[Proanthocyanidins results in increased susceptibility to Oxaliplatin] which results in decreased cellular metabolic process], in HT29 Cells (PMID 37551626)
- Lithium Chloride inhibits the reaction [[Proanthocyanidins results in increased susceptibility to Oxaliplatin] which results in decreased cellular metabolic process], in HCT116 Cells (PMID 37551626)
- MYBL2 protein inhibits the reaction [Oxaliplatin results in decreased cellular metabolic process], in Colon, Cell Line, Tumor (PMID 36812959)
- [MYBL2 protein results in decreased susceptibility to Oxaliplatin] which results in increased cellular metabolic process, in Colon, Cell Line, Tumor (PMID 36812959)
- Oxaliplatin promotes the reaction [Arsenic Trioxide results in decreased cellular metabolic process], in Stomach, Cell Line, Tumor (PMID 39903385)
- Oxaliplatin results in decreased cellular metabolic process, in Skin, Cell Line, Tumor (PMID 29970094)
- Oxaliplatin results in decreased cellular metabolic process, in MCF-7 Cells (PMID 29970094, 33271260)
- Oxaliplatin results in decreased cellular metabolic process, in Breast, Cell Line, Tumor (PMID 29970094, 33271260)
- Oxaliplatin results in decreased cellular metabolic process, in Hep G2 Cells (PMID 33880675, 36812960)
- Oxaliplatin results in decreased cellular metabolic process, in Pancreas, Cell Line, Tumor (PMID 33271260)
- Oxaliplatin results in decreased cellular metabolic process, in Colon, Cell Line, Tumor (PMID 33271260, 34252480, 36812959)
- Oxaliplatin results in decreased cellular metabolic process, in Ovary, Cell Line, Tumor (PMID 33271260)
- Oxaliplatin results in decreased cellular metabolic process, in HT29 Cells (PMID 34252480)
- Oxaliplatin results in decreased cellular metabolic process, in Liver, Cell Line, Tumor (PMID 36812960)
- Oxaliplatin results in decreased cellular metabolic process, in HEK293 Cells (PMID 38589558)
- Oxaliplatin results in decreased cellular metabolic process, in Stomach, Cell Line, Tumor (PMID 39903385)
- PARP-1 inhibitor DHC-1 promotes the reaction [Oxaliplatin results in decreased cellular metabolic process], in Pancreas, Cell Line, Tumor (PMID 33271260)
- PARP-1 inhibitor DHC-1 promotes the reaction [Oxaliplatin results in decreased cellular metabolic process], in HT29 Cells (PMID 33271260)
- PARP-1 inhibitor DHC-1 promotes the reaction [Oxaliplatin results in decreased cellular metabolic process], in Colon, Cell Line, Tumor (PMID 33271260)
- PARP-1 inhibitor DHC-1 promotes the reaction [Oxaliplatin results in decreased cellular metabolic process], in Breast, Cell Line, Tumor (PMID 33271260)
- PARP-1 inhibitor DHC-1 promotes the reaction [Oxaliplatin results in decreased cellular metabolic process], in MCF-7 Cells (PMID 33271260)
- PARP-1 inhibitor DHC-1 promotes the reaction [Oxaliplatin results in decreased cellular metabolic process], in Ovary, Cell Line, Tumor (PMID 33271260)
- [Proanthocyanidins results in increased susceptibility to Oxaliplatin] which results in decreased cellular metabolic process, in HCT116 Cells (PMID 37551626)
- [Proanthocyanidins results in increased susceptibility to Oxaliplatin] which results in decreased cellular metabolic process, in HT29 Cells (PMID 37551626)
- SLC22A2 protein promotes the reaction [Oxaliplatin results in decreased cellular metabolic process], in HEK293 Cells (PMID 38589558)
- [SLC22A2 protein results in increased susceptibility to Oxaliplatin] which results in decreased cellular metabolic process, in Madin Darby Canine Kidney Cells (PMID 34252480)
- [SLC22A2 protein results in increased uptake of Oxaliplatin] which results in decreased cellular metabolic process, in HEK293 Cells (PMID 38589558)
- [SLC22A4 protein affects the susceptibility to Oxaliplatin] which results in decreased cellular metabolic process, in Madin Darby Canine Kidney Cells (PMID 34252480)
- [SLC22A5 protein affects the susceptibility to Oxaliplatin] which results in decreased cellular metabolic process, in Madin Darby Canine Kidney Cells (PMID 34252480)
- SOCS3 protein affects the reaction [MYBL2 protein inhibits the reaction [Oxaliplatin results in decreased cellular metabolic process]], in Colon, Cell Line, Tumor (PMID 36812959)
- SOCS3 protein inhibits the reaction [[MYBL2 protein results in decreased susceptibility to Oxaliplatin] which results in increased cellular metabolic process], in Colon, Cell Line, Tumor (PMID 36812959)
- tetrahydropalmatine inhibits the reaction [[SLC22A2 protein results in increased susceptibility to Oxaliplatin] which results in decreased cellular metabolic process], in Madin Darby Canine Kidney Cells (PMID 34252480)
- tetrahydropalmatine inhibits the reaction [[SLC22A4 protein affects the susceptibility to Oxaliplatin] which results in decreased cellular metabolic process], in Madin Darby Canine Kidney Cells (PMID 34252480)
- tetrahydropalmatine inhibits the reaction [[SLC22A5 protein affects the susceptibility to Oxaliplatin] which results in decreased cellular metabolic process], in Madin Darby Canine Kidney Cells (PMID 34252480)
- Oxaliplatin results in increased detection of oxidative stress, in Hep G2 Cells (PMID 36812960)
- Oxaliplatin results in increased detection of oxidative stress, in Liver, Cell Line, Tumor (PMID 36812960)
- [Oxaliplatin results in increased detection of oxidative stress] which results in increased abundance of Malondialdehyde, in Hep G2 Cells (PMID 36812960)
- [Oxaliplatin results in increased detection of oxidative stress] which results in increased abundance of Malondialdehyde, in Liver, Cell Line, Tumor (PMID 36812960)
- [ABCC2 protein results in decreased import into cell] which results in decreased import of Oxaliplatin, in Madin Darby Canine Kidney Cells (PMID 34252480)
- [SLC22A4 protein results in increased import into cell] which results in increased import of Oxaliplatin, in Madin Darby Canine Kidney Cells (PMID 34252480)
- tetrahydropalmatine inhibits the reaction [[SLC22A2 protein results in increased import into cell] which results in increased import of Oxaliplatin], in Madin Darby Canine Kidney Cells (PMID 34252480)
- tetrahydropalmatine inhibits the reaction [[SLC22A4 protein results in increased import into cell] which results in increased import of Oxaliplatin], in Madin Darby Canine Kidney Cells (PMID 34252480)
- tetrahydropalmatine inhibits the reaction [[SLC22A5 protein results in increased import into cell] which results in increased import of Oxaliplatin], in Madin Darby Canine Kidney Cells (PMID 34252480)
- [SLC22A2 protein results in increased susceptibility to Oxaliplatin] which results in increased lactate dehydrogenase activity, in Madin Darby Canine Kidney Cells, Extracellular Fluid (PMID 34252480)
- [SLC22A4 protein results in increased susceptibility to Oxaliplatin] which results in increased lactate dehydrogenase activity, in Madin Darby Canine Kidney Cells, Extracellular Fluid (PMID 34252480)
- [SLC22A5 protein results in increased susceptibility to Oxaliplatin] which results in increased lactate dehydrogenase activity, in Madin Darby Canine Kidney Cells, Extracellular Fluid (PMID 34252480)
- tetrahydropalmatine inhibits the reaction [[SLC22A2 protein results in increased susceptibility to Oxaliplatin] which results in increased lactate dehydrogenase activity], in Madin Darby Canine Kidney Cells, Extracellular Fluid (PMID 34252480)
- tetrahydropalmatine inhibits the reaction [[SLC22A4 protein results in increased susceptibility to Oxaliplatin] which results in increased lactate dehydrogenase activity], in Madin Darby Canine Kidney Cells, Extracellular Fluid (PMID 34252480)
- tetrahydropalmatine inhibits the reaction [[SLC22A5 protein results in increased susceptibility to Oxaliplatin] which results in increased lactate dehydrogenase activity], in Madin Darby Canine Kidney Cells, Extracellular Fluid (PMID 34252480)
- Oxaliplatin results in increased negative regulation of cell population proliferation, in Intestine, Large, Cell Line, Tumor (PMID 31563593)
- Oxaliplatin results in increased negative regulation of cell population proliferation, in Stomach, Cell Line, Tumor (PMID 34427968)
- Oxaliplatin results in increased negative regulation of cell population proliferation, in Colon, Cell Line, Tumor (PMID 34351699, 35678845)
- [Oxaliplatin results in increased negative regulation of cell population proliferation] inhibits the reaction [Rifampin results in increased activity of NR1I2 protein], in Colon, Cell Line, Tumor (PMID 35678845)
- ZNF367 inhibits the reaction [Oxaliplatin results in increased negative regulation of cell population proliferation], in Colon, Cell Line, Tumor (PMID 34351699)
- Oxaliplatin results in increased negative regulation of mitotic cell cycle, in HT29 Cells (PMID 26674755)
- Paraquat promotes the reaction [Oxaliplatin results in increased negative regulation of mitotic cell cycle], in HT29 Cells (PMID 26674755)
- Oxaliplatin results in increased positive regulation of apoptotic process, in HT29 Cells (PMID 26674755)
- Oxaliplatin results in increased positive regulation of apoptotic process, in Colon, Cell Line, Tumor (PMID 34351699)
- Paraquat promotes the reaction [Oxaliplatin results in increased positive regulation of apoptotic process], in HT29 Cells (PMID 26674755)
- ZNF367 inhibits the reaction [Oxaliplatin results in increased positive regulation of apoptotic process], in Colon, Cell Line, Tumor (PMID 34351699)
- Oxaliplatin results in increased positive regulation of cell death, in Stomach, Epithelial Cells, Cell Line, Tumor (PMID 23792648)
- Oxaliplatin results in increased positive regulation of cell death, in Neural Stem Cells, Cell Line, Tumor (PMID 26124276, 31978392)
- Oxaliplatin results in increased positive regulation of cell death, in Neuroglia, Cell Line, Tumor (PMID 31978392)
- Oxaliplatin results in increased positive regulation of cell death, in Bone and Bones, Cell Line, Tumor (PMID 31978392)
- ABCC5 protein inhibits the reaction [Oxaliplatin results in decreased positive regulation of cell population proliferation], in HEK293 Cells (PMID 15897250)
- Oxaliplatin results in decreased positive regulation of cell population proliferation, in HT29 Cells (PMID 26674755)
- Oxaliplatin results in decreased positive regulation of cell population proliferation, in HEK293 Cells (PMID 15897250)
- Paraquat promotes the reaction [Oxaliplatin results in decreased positive regulation of cell population proliferation], in HT29 Cells (PMID 26674755)
- Oxaliplatin promotes the reaction [[[Lipopolysaccharides co-treated with IFNG protein] results in increased positive regulation of macrophage activation] which results in increased activity of RELA protein], in THP-1 Cells (PMID 39725263)
- [S100A11 mutant form results in increased susceptibility to Oxaliplatin] which results in increased release of cytochrome c from mitochondria, in Lung, Cell Line, Tumor (PMID 25940438)
- Oxaliplatin results in increased response to oxidative stress, in Hep G2 Cells (PMID 19728331)
- Ursodeoxycholic Acid inhibits the reaction [Oxaliplatin results in increased response to oxidative stress], in Hep G2 Cells (PMID 19728331)
